Reaction: L-alanine:glyoxylate aminotransferase
KEGG reaction R00369

Equation:
L-Alanine + Glyoxylate <=> Pyruvate + Glycine

Compounds:
Pyruvate (C00022, C3H4O3)
Glycine (C00037, C2H5NO2)
L-Alanine (C00041, C3H7NO2)
Glyoxylate (C00048, C2H2O3)

Substrate-product pairs:
Pyruvate / L-Alanine (RC00008)
Glycine / Glyoxylate (RC00018)

Pathways:
Alanine, aspartate and glutamate metabolism (map00250)
Glyoxylate and dicarboxylate metabolism (map00630)
Metabolic pathways (map01100)
Carbon metabolism (map01200)
2-Oxocarboxylic acid metabolism (map01210)

Modules:
Photorespiration (M00532)

Enzymes:
alanine---glyoxylate transaminase (EC 2.6.1.44)
(EC 2.6.1.-)

Orthologs:
alanine-glyoxylate transaminase / (R)-3-amino-2-methylpropionate-pyruvate transaminase (AGXT2, K00827): human AGXT2; Arabidopsis AGT3, PYD4, AGT2
alanine-glyoxylate transaminase / serine-glyoxylate transaminase / serine-pyruvate transaminase (AGXT, K00830): human AGXT; budding yeast AGX1; Arabidopsis AGT
2-aminoadipate transaminase (LYSN, K05825)
glutamate--glyoxylate aminotransferase (GGAT, K14272): Arabidopsis GGT1, AOAT2
glyoxylate aminotransferase (K28204)

Cross-references:
RHEA: 24251
